MNXR137667: D-lactate dehydrogenase

Reaction: menaquinone-7 + (R)-lactate = pyruvate + menaquinol-7
Not balanced or not checked.
Compounds:
- menaquinone-7 (MNXM12236; chebi:44245), C46H64O2, charge 0, SMILES CC(C)=CCC/C(C)=C/CC/C(C)=C/CC/C(C)=C/CC/C(C)=C/CC/C(C)=C/CC/C(C)=C/CC1=C(C)C(=O)C2=CC=CC=C2C1=O
- (R)-lactate (MNXM1371362; chebi:16004), C3H5O3, charge -1, SMILES C[C@@H](O)C(=O)[O-]
- pyruvate (MNXM23; chebi:15361), C3H3O3, charge -1, SMILES CC(=O)C(=O)[O-]
- menaquinol-7 (named as in the source reaction)
EC numbers: 1.1.2.4 (D-lactate dehydrogenase (cytochrome))

The same reaction in each source database:
- ModelSEED rxn13717 (D-lactate dehydrogenase; LDH_D4): D-Lactate + Menaquinone 7 = Pyruvate + mql7
